Organism: Homo sapiens

Regulation collected from pathway and interaction resources:
- hsa-miR-193a-5p targets the mRNA of [this gene product] [miRTarBase; PMID 32489562]
- Binding partners, no direction known: STAT3 [InnateDB, Lit-BM-17; PMID 21988832]

Intercellular roles and location: intracellular

Target: OGDHL
Identifier: Q9ULD0
Protein name: 2-oxoglutarate dehydrogenase-like, mitochondrial